MNXR152309: UDPglucose:lipopolysaccharide glucosyltransferase

Reaction: UDP (MNXM1102128) + D-glucosyllipopolysaccharide (MNXM8495) = UDP-alpha-D-glucose (MNXM1364019) + LPS (MNXM738758)
Not balanced or not checked.
Compounds:
- UDP (MNXM1102128; chebi:58223), C9H11N2O12P2, charge -3, SMILES O=C1C=CN([C@@H]2O[C@H](COP(=O)([O-])OP(=O)([O-])[O-])[C@@H](O)[C@H]2O)C(=O)N1
- D-glucosyllipopolysaccharide (MNXM8495; chebi:27606)
- UDP-alpha-D-glucose (MNXM1364019; chebi:58885), C15H22N2O17P2, charge -2, SMILES O=C1C=CN([C@@H]2O[C@H](COP(=O)([O-])OP(=O)([O-])O[C@H]3O[C@H](CO)[C@@H](O)[C@H](O)[C@H]3O)[C@@H](O)[C@H]2O)C(=O)N1
- LPS (MNXM738758; seedM:cpd11649)
EC numbers: 2.4.1.-; 2.4.1.58 (lipopolysaccharide glucosyltransferase I)

The same reaction in each source database:
- ModelSEED rxn06065 (UDPglucose:lipopolysaccharide glucosyltransferase; R01994): UDP-glucose + LPS = UDP + D-Glucosyllipopolysaccharide
